AraR regulon
Lactobacillus fermentum IFO 3956, RegPrecise 3

Biological process: Arabinose utilization
Effector: Arabinose
Regulator family: GntR/Others
Regulator locus tag: LAF_1556
Regulog: AraR - Lactobacillaceae
Regulator type: Transcription factor
Regulation mode: repressor
Size: 5 genes in 3 operons
Method: comparative genomics reconstruction; positions are relative to the first gene's start codon

Regulated operons:
Operon araA
  Site: TGAATTGTACGGACAAATAT at -105 (score 5.9)
  araA (LAF_1554): L-arabinose isomerase (EC 5.3.1.4)
Operon araE
  Site: ATATTGTTCAGTATAATTTA at -153 (score 4.4)
  araE (LAF_1555): L-arabinose-proton symporter
Operon araK-araD-araR
  Site: TGATTTATACGGACAAAAAA at -77 (score 5.9)
  araK (LAF_1558): Ribulokinase (EC 2.7.1.16)
  araD (LAF_1557): L-ribulose-5-phosphate 4-epimerase (EC 5.1.3.4)
  araR (LAF_1556): Arabinoside utilization transcriptional repressor AraR, GntR family
